Automatic matches of the figure's words to Homo sapiens gene names (unchecked): NUFIP1, LIMASI, LRP1, PMAIP1, LIPE

Caption: Model of the P. aeruginosa quorum-sensing hierarchy. The quorum-sensing cascade begins with the induction of the las quorum-sensing system when cells reach a threshold density. Vfr induces lasR (), and the concentration of 3-oxo-C12-HSL increases to the point where it binds to and activates LasR. The LasR–3-oxo-C12-HSL complex induces genes controlled by the las quorum-sensing system, including a negative regulator gene (rsaL) (), rhlR, and an unidentified gene required for PQS production. PQS either directly or indirectly induces rhlI, which leads to the production of C4-HSL that binds to and activates RhlR. The RhlR–C4-HSL complex can then induce genes controlled by the rhl quorum-sensing system. At this time it is not known whether PQS is capable of directly activating RhlR or acts through another regulator. (Two additional unanalyzed LuxR homologs, which may play a role in the activity of PQS, are encoded by P. aeruginosa [www.pseudomonas.com].) Genes and proteins are indicated by thick arrows and unfilled circles, respectively. Plus or minus symbols indicate transcriptional activation or repression of the gene(s) at the end of an arrow, respectively. Blocking of the association between RhlR and C4-HSL by 3-oxo-C12-HSL is indicated by a minus symbol next to the arrow between 3-oxo-C12-HSL and C4-HSL at the bottom of the figure. Question marks indicate an unknown member(s) of the PQS synthesis pathway that is affected by LasR–3-oxo-C12-HSL.
Paper: The Pseudomonas Quinolone Signal Regulates rhl Quorum Sensing in Pseudomonas aeruginosa. Susan L. McKnight, et al. J Bacteriol. 2000 May;182(10):2702-2708. PMC101972, F3
Pathway figure: Model of the P
